Arhgef5 (MGI:MGI:1858952)
GO-CAM causal activity model. Organism: Mus musculus.

Annotated activities:
- Arhgef5 acts causally upstream of or within positive regulation of podosome assembly [genetic interaction: PMID 21525037]
- Arhgef5 acts causally upstream of or within regulation of GTPase activity [sequence orthology: GO_REF:0000008]
- Arhgef5 acts causally upstream of or within myeloid dendritic cell chemotaxis (occurs in bone marrow; results in movement of myeloid dendritic cell) [mutant phenotype: PMID 19713215]
- Arhgef5 acts causally upstream of or within actin cytoskeleton organization [direct assay: PMID 21525037]
- Arhgef5 acts causally upstream of or within hematopoietic stem cell homeostasis [mutant phenotype: PMID 26880577]
- Arhgef5 acts causally upstream of or within positive regulation of GTPase activity [direct assay: PMID 21525037]
- Arhgef5 has protein binding; input Src [physical interaction: PMID 21525037]